A KEGG ortholog group

## Functional classification
* KEGG Orthology (KO) > Brite Hierarchies > Protein families: signaling and cellular processes > Domain-containing proteins not elsewhere classified
* Domain-containing proteins not elsewhere classified > EF-hand domain-containing proteins > Other EF-hand domain-containing proteins

This ortholog is grancalcin.
KEGG ortholog K23923
Symbol: GCA

## Genes in model organisms
* Homo sapiens (human): GCA
* Mus musculus (house mouse): Gca
* Rattus norvegicus (rat): Gca
* Danio rerio (zebrafish): gca

## References
* Boyhan A et al. Molecular cloning and characterization of grancalcin, a novel EF-hand calcium-binding protein abundant in neutrophils and monocytes. J Biol Chem 267:2928-33 (1992) PMID:1737748
